Organisms with evidence: Pseudomonas fluorescens, Homo sapiens, Geobacillus thermodenitrificans NG80-2, Pseudomonas sp. AP3, Ectopseudomonas oleovorans, Comamonas testosteroni CNB-1, Pseudomonas putida, Paenibacillus sp. JJ-1b
Source: MetaCyc

Reactions in order:
1. 2-amino-3-carboxymuconate-6-semialdehyde + H+ => (2Z,4E)-2-amino-6-oxohexa-2,4-dienoate + CO2 (EC 4.1.1.45)
   enzyme: 2-amino-3-carboxymuconate 6-semialdehyde decarboxylase [Pseudomonas fluorescens], encoded by nbaD (Q83V25)
   enzyme: 2-amino 3-carboxymuconate 6-semialdehyde decarboxylase [Homo sapiens], encoded by ACMSD (Q8TDX5); activated by Fe2+, Co2+; inhibited by kynurenate, Cr3+, Cd2+, Zn2+, picolinate, quinolinate, Fe3+
   enzyme: 2-amino-3-carboxymuconate-6-semialdehyde decarboxylase [Geobacillus thermodenitrificans], encoded by nbaD (A4IT47)
2. (2Z,4E)-2-amino-6-oxohexa-2,4-dienoate + NAD+ + H2O => (2Z,4E)-2-aminomuconate + NADH + 2 H+ (EC 1.2.1.32)
   enzyme: 2-aminomuconic 6-semialdehyde dehydrogenase [Pseudomonas sp. AP3], encoded by amnC (Q9KWS5); inhibited by p-chloromercuribenzoate, Hg2+, Ag+
   enzyme: 2-aminomuconate semialdehyde dehydrogenase, gene not recorded
   enzyme: 2-aminomucoate semialdehyde dehydrogenase [Pseudomonas oleovorans], encoded by amnC (O68391)
   enzyme: 2-aminomuconate semialdehyde dehydrogenase [Comamonas testosteroni], encoded by cnbD (Q38M39)
   enzyme: 2-aminomuconate 6-semialdehyde dehydrogenase [Pseudomonas fluorescens], encoded by nbaE (Q83V33)
   enzyme: 2-aminomuconate-semialdehyde dehydrogenase, gene not recorded; inhibited by p-chloromercuribenzoate, Co2+, Hg2+, Cu2+, Ni2+
   enzyme: 2-aminomuconate 6-semialdehyde dehydrogenase [Homo sapiens], encoded by ALDH8A1 (Q9H2A2); located in cytoplasm
3. H2O + (2Z,4E)-2-aminomuconate => (3E)-2-oxohex-3-enedioate + ammonium (EC 3.5.99.5)
   enzyme: 2-aminomuconate deaminase [Pseudomonas fluorescens], encoded by nbaF (Q83V27)
   enzyme: 2-aminomuconate deaminase [Pseudomonas sp. AP3], encoded by amnD (Q9KWS2); inhibited by Pb2+, Cu2+, Hg2+
   enzyme: 2-aminomuconate deaminase [Pseudomonas oleovorans], encoded by P81593
   enzyme: 2-aminomuconate deaminase, gene not recorded (protein 2-aminomuconate deaminase subunit)
4. (3E)-2-oxohex-3-enedioate + H+ => (2Z)-2-hydroxypenta-2,4-dienoate + CO2 (EC 4.1.1.77)
   enzyme: 2-oxo-3-hexenedioate decarboxylase [Comamonas testosteroni], encoded by cnbF (Q38M37)
   enzyme: 2-oxo-3-hexenedioate decarboxylase [Pseudomonas putida], encoded by xylI (P49155)
   enzyme: 2-oxo-3-hexenedioate decarboxylase, gene not recorded; cofactors: Mg2+; inhibited by Fe2+, Mn2+, tiron, N-ethylmaleimide, iodoacetate, ferricyanide, p-chloromercuribenzoate, Co2+
   enzyme: 2-oxo-3-hexenedioate decarboxylase [Paenibacillus sp. JJ-1b], encoded by praD (C4TP06)
   enzyme: 2-oxo-3-hexenedioate decarboxylase [Pseudomonas fluorescens], encoded by nbaG (Q83V28)
   enzyme: 2-oxo-3-hexenedioate decarboxylase [Pseudomonas sp. AP3], encoded by amnE (Q9KWS3); cofactors: Mg2+, Mn2+; inhibited by Ag+, Fe2+, Fe3+, Cu2+

Genes (14): nbaD, ACMSD, amnC, cnbD, nbaE, ALDH8A1, nbaF, amnD, P81593, cnbF, xylI, praD, nbaG, amnE

The pathway described above is: 2-amino-3-carboxymuconate semialdehyde degradation to 2-hydroxypentadienoate

Identifier: PWY-5654
Pathway class: Carboxylic Acid Degradation
Part of: 2-nitrobenzoate degradation I; L-tryptophan degradation IX; L-tryptophan degradation XII (Geobacillus)
Expected taxonomic range: Bacteria
